MNXR178642: TRANS-RXN-155.cp

Reaction: 6-phospho-beta-D-glucosyl-(1->4)-beta-D-glucose (MNXM1107797) [side 1] + pyruvate (MNXM23) [side 1] = 2 H(+) (MNXM1) [side 1] + beta-cellobiose (MNXM726890) [side 2] + phosphoenolpyruvate (MNXM73) [side 1]
Mass and charge balanced. Transport between compartments.
Compounds:
- 6-phospho-beta-D-glucosyl-(1->4)-beta-D-glucose (MNXM1107797; chebi:2233), C12H23O14P, charge 0, SMILES O=P(O)(O)OC[C@H]1O[C@@H](O[C@H]2[C@H](O)[C@@H](O)[C@H](O)O[C@@H]2CO)[C@H](O)[C@@H](O)[C@@H]1O
- pyruvate (MNXM23; chebi:15361), C3H3O3, charge -1, SMILES CC(=O)C(=O)[O-]
- H(+) (MNXM1; mnx:PROTON), H, charge 1, SMILES [H+]
- beta-cellobiose (MNXM726890; chebi:36217), C12H22O11, charge 0, SMILES OC[C@H]1O[C@@H](O[C@H]2[C@H](O)[C@@H](O)[C@H](O)O[C@@H]2CO)[C@H](O)[C@@H](O)[C@@H]1O
- phosphoenolpyruvate (MNXM73; chebi:58702), C3H2O6P, charge -3, SMILES C=C(OP(=O)([O-])[O-])C(=O)[O-]

The same reaction in each source database:
- ModelSEED rxn29063 (TRANS-RXN-155.cp): Phosphoenolpyruvate [inside] + beta-Cellobiose [outside] = Pyruvate [inside] + cellobiose 6-phoshate [inside]
- VMH CELBpts: Phosphoenolpyruvate [cytosol] + cellobiose [extracellular] => Pyruvate [cytosol] + 6-Phospho-beta-D-glucosyl-(1,4)-D-glucose [cytosol]
- VMH CELBptspp: Phosphoenolpyruvate [cytosol] + cellobiose [periplasm] => Pyruvate [cytosol] + 6-Phospho-beta-D-glucosyl-(1,4)-D-glucose [cytosol]
